DHX16 (Homo sapiens): relations recorded in Comparative Toxicogenomics Database
Pathway Commons computed the links between genes from records about chemicals. Many just mean that two genes share a chemical or a treatment in the cited papers.

DHX16 is affected by 2-methylcholine [PMID 21179406]; Arsenic [PMID 32603190]; CGP 52608 [PMID 28238834]; FR900359 [PMID 37730182]; acrylamide [PMID 32763439]; atrazine [PMID 22378314]; benzo[a]pyrene [PMID 27901495]; bisphenol A [PMID 31601247, 33376534]; caffeine [PMID 35688186]; carmustine [PMID 15980968]; copper(II) sulfate [PMID 19549813]; ivermectin [PMID 32959892]; ozone [PMID 35430440]; ribonucleotide; temozolomide [PMID 31758290]; valproic acid [PMID 23179753, 29154799].
DHX16 is in a complex with RORA.